Curated chemical-gene interactions, Comparative Toxicogenomics Database
Organism: organism not stated

Effects on cell and tissue processes:
- the compound results in increased positive regulation of GABA-A receptor activity (PMID 34265354)
- [the compound results in increased positive regulation of GABA-A receptor activity] which results in increased activity of GABRA2 protein (PMID 34265354)

Compound: 6-fluoro-9-methyl-2-phenyl-4-(pyrrolidin-1-yl-carbonyl)-2,9-dihydro-1H-pyrido(3,4-b)indol-1-one (MeSH C432169)
